Target: CCDC63
Organism: Homo sapiens
Identifier: Q8NA47
Protein name: Coiled-coil domain-containing protein 63

Regulation collected from pathway and interaction resources:
E2F4 (Transcription factor E2F4) regulates transcription of CCDC63 [HTRIdb; PMID 17531812]

Intercellular roles and location: intracellular